YNCQ0013W (SGD:S000007331)
GO-CAM causal activity model. Organism: Saccharomyces cerevisiae S288C.

Annotated activities:
- YNCQ0013W acts in mitochondrial translational elongation [PMID 9023104]
- YNCQ0013W has triplet codon-amino acid adaptor activity [PMID 9023104]
Other statements:
- YNCQ0013W (located in mitochondrion) [PMID 9023104]